A KEGG ortholog group

Functional classification:
- KEGG Orthology (KO) > Brite Hierarchies > Protein families: metabolism > Protein phosphatases and associated proteins
- Protein phosphatases and associated proteins > Protein serine/threonine phosphatases > Phosphoprotein phosphatases (PPPs) > Protein phosphatase-1 > PP1-interacting proteins (PIPs)

The ortholog described above: unconventional prefoldin RPB5 interactor 1
KEGG ortholog K17560
Symbol: URI1

Genes in model organisms:
- Homo sapiens (human): URI1
- Mus musculus (house mouse): Uri1
- Drosophila melanogaster (fruit fly): uri
- Caenorhabditis elegans (nematode): uri-1
- Saccharomyces cerevisiae (budding yeast): BUD27
- Arabidopsis thaliana (thale cress): AT1G03760
- Rattus norvegicus (rat): Uri1
- Danio rerio (zebrafish): uri1
- Oryza sativa japonica (Japanese rice): 9272710

References:
- Gstaiger M et al. Control of nutrient-sensitive transcription programs by the unconventional prefoldin URI. Science 302:1208-12 (2003) doi:10.1126/science.1088401
